MNXR184156: reaction in the MetaNetX namespace

Reaction: N(4)-(alpha-D-Man-(1->2)-alpha-D-Man-(1->3)-[alpha-D-Man-(1->3)-[alpha-D-Man-(1->6)]-alpha-D-Man-(1->2)-alpha-D-Man-(1->6)]-beta-D-Man-(1->4)-beta-D-GlcNAc-(1->4)-beta-D-GlcNAc)-L-Asn residue (MNXM2839) + H2O (WATER) = beta-D-mannose (MNXM731842) + N(4)-(alpha-D-Man-(1->2)-alpha-D-Man-(1->3)-[alpha-D-Man-(1->3)-[alpha-D-Man-(1->6)]-alpha-D-Man-(1->6)]-beta-D-Man-(1->4)-beta-D-GlcNAc-(1->4)-beta-D-GlcNAc)-L-Asn residue (MNXM742298)
Mass and charge balanced.
Compounds:
- N(4)-(alpha-D-Man-(1->2)-alpha-D-Man-(1->3)-[alpha-D-Man-(1->3)-[alpha-D-Man-(1->6)]-alpha-D-Man-(1->2)-alpha-D-Man-(1->6)]-beta-D-Man-(1->4)-beta-D-GlcNAc-(1->4)-beta-D-GlcNAc)-L-Asn residue (MNXM2839; chebi:60637), C62H102N4O47*2, charge 0, SMILES [*]N[C@@H](CC(=O)N[C@@H]1O[C@H](CO)[C@@H](O[C@@H]2O[C@H](CO)[C@@H](O[C@@H]3O[C@H](CO[C@H]4O[C@H](CO[C@H]5O[C@H](CO)[C@@H](O)[C@H](O)[C@@H]5O[C@H]5O[C@H](CO)[C@@H](O)[C@H](O)[C@@H]5O)[C@@H](O)[C@H](O[C@H]5O[C@H](CO)[C@@H](O)[C@H](O)[C@@H]5O)[C@@H]4O)[C@@H](O)[C@H](O[C@H]4O[C@H](CO)[C@@H](O)[C@H](O)[C@@H]4O[C@H]4O[C@H](CO)[C@@H](O)[C@H](O)[C@@H]4O)[C@@H]3O)[C@H](O)[C@H]2NC(C)=O)[C@H](O)[C@H]1NC(C)=O)C([*])=O
- H2O (WATER; mnx:WATER), H2O, charge 0, SMILES [H]O[H]
- beta-D-mannose (MNXM731842; chebi:28563), C6H12O6, charge 0, SMILES OC[C@H]1O[C@@H](O)[C@@H](O)[C@@H](O)[C@@H]1O
- N(4)-(alpha-D-Man-(1->2)-alpha-D-Man-(1->3)-[alpha-D-Man-(1->3)-[alpha-D-Man-(1->6)]-alpha-D-Man-(1->6)]-beta-D-Man-(1->4)-beta-D-GlcNAc-(1->4)-beta-D-GlcNAc)-L-Asn residue (MNXM742298; chebi:139500), C56H92N4O42*2, charge 0, SMILES [*]N[C@@H](CC(=O)N[C@@H]1O[C@H](CO)[C@@H](O[C@@H]2O[C@H](CO)[C@@H](O[C@@H]3O[C@H](CO[C@H]4O[C@H](CO[C@H]5O[C@H](CO)[C@@H](O)[C@H](O)[C@@H]5O)[C@@H](O)[C@H](O[C@H]5O[C@H](CO)[C@@H](O)[C@H](O)[C@@H]5O)[C@@H]4O)[C@@H](O)[C@H](O[C@H]4O[C@H](CO)[C@@H](O)[C@H](O)[C@@H]4O[C@H]4O[C@H](CO)[C@@H](O)[C@H](O)[C@@H]4O)[C@@H]3O)[C@H](O)[C@H]2NC(C)=O)[C@H](O)[C@H]1NC(C)=O)C([*])=O

The same reaction in each source database:
- MetaCyc RXN-18929: Man7(GlcNAc)2-protein (isomer 7A1,2,3B1) + H2O => Man6(GlcNAc)2-[protein] (isomer 6A1,2,3) + beta-D-mannopyranose
- ModelSEED rxn41631: H2O + Man7GlcNAc2-protein-A123B1 = beta-D-Mannose + Man6GlcNAc2-protein-A123
